Reaction: ADP-alpha-D-glucose + Glycogenin = ADP + alpha-D-glucosyl-L-tyrosyl residue
Not balanced or not checked.
Compounds:
- ADP-alpha-D-glucose (MNXM1105977; chebi:57498), C16H23N5O15P2, charge -2, SMILES NC1=NC=NC2=C1N=CN2[C@@H]1O[C@H](COP(=O)([O-])OP(=O)([O-])O[C@H]2O[C@H](CO)[C@@H](O)[C@H](O)[C@H]2O)[C@@H](O)[C@H]1O
- Glycogenin (MNXM93437; keggC:C01702), C10H10N2O3*2, charge 0, SMILES [*]NC(=O)[C@H](CC1=CC=C(O)C=C1)NC([*])=O
- ADP (MNXM40333; chebi:456216), C10H12N5O10P2, charge -3, SMILES NC1=NC=NC2=C1N=CN2[C@@H]1O[C@H](COP(=O)([O-])OP(=O)([O-])[O-])[C@@H](O)[C@H]1O
- alpha-D-glucosyl-L-tyrosyl residue (MNXM8658; chebi:140573), C15H19NO7*2, charge 0, SMILES [*]N[C@@H](CC1=CC=C(O[C@H]2O[C@H](CO)[C@@H](O)[C@H](O)[C@H]2O)C=C1)C([*])=O

The same reaction in each source database:
- MetaCyc: ADP-alpha-D-glucose + a [glycogenin] = an alpha-D-glucosyl-[glycogenin] + ADP + H+

Names: alpha-1,4-glucan-protein synthase (ADP-forming)
EC numbers: 2.4.1.113 (alpha-1,4-glucan-protein synthase (ADP-forming))
Source identifiers: MetaCyc 2.4.1.113-RXN
MetaNetX MNXR115087
